MNXR179179: aminopeptidase (gly-met)

Reaction: glycine + L-methionine = gly-L-met + H2O
Not balanced or not checked.
Compounds:
- glycine (MNXM29; chebi:57305), C2H5NO2, charge 0, SMILES [NH3+]CC(=O)[O-]
- L-methionine (MNXM738804; chebi:57844), C5H11NO2S, charge 0, SMILES CSCC[C@H]([NH3+])C(=O)[O-]
- gly-L-met (MNXM525981; seedM:cpd29693)
- H2O (WATER; mnx:WATER), H2O, charge 0, SMILES [H]O[H]

The same reaction in each source database:
- ModelSEED rxn30244 (aminopeptidase (gly-met); AMPEPGM): H2O + gly-L-met = Glycine + L-Methionine
